Organism: Homo sapiens

Regulation collected from pathway and interaction resources:
- Signalling regulators without a cited paper, each activates [this gene product]: LIPG [Wang]
- E2F4 (Transcription factor E2F4) regulates transcription of [this gene product] [HTRIdb; PMID 17531812]
- Transcription factors without a cited paper, each regulates transcription of [this gene product]: E2F1 [HOCOMOCO, RegNetwork, TRED, DoRothEA confidence C]
- Binding partners, no direction known: AGTRAP [HINT, HuRI, IntAct; PMID 26871637, 32296183]; CMTM5 [HINT, HuRI, IntAct; PMID 26871637, 32296183]; MAL2 [HINT, HuRI, IntAct; PMID 26871637, 32296183]; REEP6 [HINT, HuRI, IntAct; PMID 26871637, 32296183]

Intercellular roles and location: intracellular, transmembrane

Target: NDRG4
Identifier: Q9ULP0
Protein name: Protein NDRG4